AMP biosynthesis via de novo pathway in Escherichia fergusonii (strain ATCC 35469 / DSM 13698 / CCUG 18766 / IAM 14443 / JCM 21226 / LMG 7866 / NBRC 102419 / NCTC 12128 / CDC 0568-73)

Class: Purine metabolism

Sub-pathway: AMP from IMP
Step 1 of 2: Adenylosuccinate synthetase, gene purA (EFER_4230), UniProt B7LLV9, EC 6.3.4.4
  IMP + L-aspartate + GTP = N(6)-(1,2-dicarboxyethyl)-AMP + GDP + phosphate + 2 H(+) [RHEA:15753]
  Cofactors: Mg(2+)
  Location: Cytoplasm
  Evidence for the pathway: by sequence model
